A human gene variant entry

## Variations
* mutations; OmimVar: 138470

## Networks
* Complement cascade (nt06513)

## Diseases
* Alternative complement pathway component defects (H00104)
* Age-related macular degeneration (H00821)
* Atypical hemolytic uremic syndrome (H01434)

Name of this variant: CFB mutaion
KEGG variant 629v1, Homo sapiens
Type: Loss of function
Gene: CFB  complement factor B

## References
* Slade C et al. Deficiency in complement factor B. N Engl J Med 369:1667-9 (2013) doi:10.1056/NEJMc1306326
* Park DH et al. The Challenges and Promise of Complement Therapeutics for Ocular Diseases. Front Immunol 10:1007 (2019) doi:10.3389/fimmu.2019.01007
* Avila Bernabeu AI et al. Atypical Hemolytic Uremic Syndrome: New Challenges in the Complement Blockage Era. Nephron 144:537-549 (2020) doi:10.1159/000508920
